Lipid IV(A) biosynthesis in Salmonella paratyphi A (strain ATCC 9150 / SARB42)

Class: Glycolipid biosynthesis

Sub-pathway: lipid IV(A) from (3R)-3-hydroxytetradecanoyl-[acyl-carrier-protein] and UDP-N-acetyl-alpha-D-glucosamine
Step 1 of 6: Acyl-[acyl-carrier-protein]--UDP-N-acetylglucosamine O-acyltransferase, gene lpxA (SPA0235), UniProt Q5PD73, EC 2.3.1.129
  a (3R)-hydroxyacyl-[ACP] + UDP-N-acetyl-alpha-D-glucosamine = a UDP-3-O-[(3R)-3-hydroxyacyl]-N-acetyl-alpha-D-glucosamine + holo-[ACP] [RHEA:67812]
  Location: Cytoplasm
  Function: Involved in the biosynthesis of lipid A, a phosphorylated glycolipid that anchors the lipopolysaccharide to the outer membrane of the cell.
  Evidence for the pathway: by sequence model
Step 2 of 6: UDP-3-O-acyl-N-acetylglucosamine deacetylase, gene lpxC (SPA0136), UniProt Q5PDD1, EC 3.5.1.108
  a UDP-3-O-[(3R)-3-hydroxyacyl]-N-acetyl-alpha-D-glucosamine + H2O = a UDP-3-O-[(3R)-3-hydroxyacyl]-alpha-D-glucosamine + acetate [RHEA:67816]
  Cofactors: Zn(2+)
  Function: Catalyzes the hydrolysis of UDP-3-O-myristoyl-N-acetylglucosamine to form UDP-3-O-myristoylglucosamine and acetate, the committed step in lipid A biosynthesis.
  Evidence for the pathway: by sequence model
Step 3 of 6: UDP-3-O-(3-hydroxymyristoyl)glucosamine N-acyltransferase, gene lpxD (SPA0233), UniProt Q5PD75, EC 2.3.1.191
  a UDP-3-O-[(3R)-3-hydroxyacyl]-alpha-D-glucosamine + a (3R)-hydroxyacyl-[ACP] = a UDP-2-N,3-O-bis[(3R)-3-hydroxyacyl]-alpha-D-glucosamine + holo-[ACP] + H(+) [RHEA:53836]
  UDP-3-O-[(3R)-3-hydroxytetradecanoyl]-alpha-D-glucosamine + (3R)-hydroxytetradecanoyl-[ACP] = UDP-2-N,3-O-bis[(3R)-3-hydroxytetradecanoyl]-alpha-D-glucosamine + holo-[ACP] + H(+) [RHEA:17817]
  Function: Catalyzes the N-acylation of UDP-3-O-(hydroxytetradecanoyl)glucosamine using 3-hydroxytetradecanoyl-ACP as the acyl donor. Is involved in the biosynthesis of lipid A, a phosphorylated glycolipid that anchors the lipopolysaccharide to the outer membrane of the cell.
  Evidence for the pathway: by sequence model
Step 4 of 6: UDP-2,3-diacylglucosamine hydrolase, gene lpxH (SPA2188), UniProt Q5PCF3, EC 3.6.1.54
  UDP-2-N,3-O-bis[(3R)-3-hydroxytetradecanoyl]-alpha-D-glucosamine + H2O = 2-N,3-O-bis[(3R)-3-hydroxytetradecanoyl]-alpha-D-glucosaminyl 1-phosphate + UMP + 2 H(+) [RHEA:25213]
  Cofactors: Mn(2+)
  Location: Cell inner membrane; Peripheral membrane protein; Cytoplasmic side
  Evidence for the pathway: by sequence model
Step 5 of 6: Lipid-A-disaccharide synthase, gene lpxB (SPA0236), UniProt Q5PD72, EC 2.4.1.182
  2-N,3-O-bis[(3R)-3-hydroxytetradecanoyl]-alpha-D-glucosaminyl 1-phosphate + UDP-2-N,3-O-bis[(3R)-3-hydroxytetradecanoyl]-alpha-D-glucosamine = lipid A disaccharide (E. coli) + UDP + H(+) [RHEA:22668]
  a lipid X + a UDP-2-N,3-O-bis[(3R)-3-hydroxyacyl]-alpha-D-glucosamine = a lipid A disaccharide + UDP + H(+) [RHEA:67828]
  Function: Condensation of UDP-2,3-diacylglucosamine and 2,3-diacylglucosamine-1-phosphate to form lipid A disaccharide, a precursor of lipid A, a phosphorylated glycolipid that anchors the lipopolysaccharide to the outer membrane of the cell.
  Evidence for the pathway: by sequence model
Step 6 of 6: Tetraacyldisaccharide 4'-kinase, gene lpxK (SPA1813), UniProt Q5PGH1, EC 2.7.1.130
  a lipid A disaccharide + ATP = a lipid IVA + ADP + H(+) [RHEA:67840]
  Evidence for the pathway: by sequence model
